Glycine biosynthesis in Saccharolobus islandicus (strain Y.N.15.51 / Yellowstone #2) (Sulfolobus islandicus)

Class: Amino-acid biosynthesis

Sub-pathway: glycine from L-serine
Step 1 of 1: Serine hydroxymethyltransferase, gene glyA (YN1551_1249), UniProt C3NGT4, EC 2.1.2.-
  Cofactors: pyridoxal 5'-phosphate
  Location: Cytoplasm
  Function: Catalyzes the reversible interconversion of serine and glycine with a modified folate serving as the one-carbon carrier. Also exhibits a pteridine-independent aldolase activity toward beta-hydroxyamino acids, producing glycine and aldehydes, via a retro-aldol mechanism.
  Evidence for the pathway: by sequence model
